ING1 (inhibitor of growth family member 1)
Homo sapiens, OmniPath curated transcription factor targets

Targets, with the resources that list them (7):
- AFP (alpha fetoprotein): TRRUST; PMID 14522900
- TP53 (tumor protein p53): TRRUST; PMID 15662138, 16325212
- CASP3 (caspase 3): TRRUST; PMID 15662138
- PCNA (proliferating cell nuclear antigen): TRRUST; PMID 18691180
- FAT1 (FAT atypical cadherin 1): TRRUST; PMID 15743678
- CDKN1A (cyclin dependent kinase inhibitor 1A): TRRUST; PMID 14522900, 16325212
- BAX (BCL2 associated X, apoptosis regulator): TRRUST; PMID 15662138, 16325212
